Palmitoyltransferase ERF2 (ERF2, YLR246W, UniProt Q06551); also called DHHC cysteine-rich domain-containing protein ERF2, Ras protein acyltransferase

Organism: Saccharomyces cerevisiae S288C
EC: 2.3.1.225
Location: Endoplasmic reticulum membrane; Multi-pass membrane protein
General function: Involved in protein binding
Specific function: The ERF2-SHR5 complex is a palmitoyltransferase specific for Ras proteins. Palmitoylates RAS2, which is required for its proper plasma membrane localization

Gene Ontology:
Function: ion binding; cation binding; metal ion binding; transition metal ion binding; zinc ion binding; binding

References:
PMID 9169871, PMID 17322287, PMID 10490616, PMID 12193598, PMID 12379641, PMID 16847258